Pathway figure: Biosynthetic pathways of natural flavins
Paper: Natural pigments derived from plants and microorganisms: classification, biosynthesis, and applications. Qian Tang, et al. Plant Biotechnol J. 2025 Feb;23(2). PMC11772333, F10
Text mining of the figure suggests these Homo sapiens genes: RIT2, MTG1, ANKRD2, CRISP1, RERE, MANF, ARFRP1, FMN1, BRCA2, FANCD2, PSEN1

Caption: Biosynthetic pathways of natural flavins. The rendered light spots show the colours of different substances. The hollow arrow suggests multiple reactions in the step. The biosynthetic pathway of ArP is depicted in orange, while the pathway for DrL is shown in green. The core intermediates are highlighted with black boxes.GTP, Guanosine 5′‐triphosphate; DARPP, 2,5‐diamino‐6‐(1‐D‐ribosylamino)pyrimidin‐4(3H)‐one 5′‐phosphate; ARPP, 5‐amino‐6‐(ribosylamino)‐2,4‐(1H,3H)‐pyrimidinedione 5′‐phosphate; DArPP, 2,5‐diamino‐6‐(1‐D‐ribitylamino)pyrimidin‐4(3H)‐one 5′‐phosphate; ArPP, 5‐amino‐2,6‐dioxy‐4‐(5′‐phospho‐D‐ribitylamino)pyrimidine; ArP, 5‐amino‐6‐(1‐D‐ribitylamino)uracil; Ru5P, ribulose 5‐phosphate; DHPB, L‐3,4‐dihydroxybutan‐2‐one 4‐phosphate; DrL, 6,7‐dimethyl‐8‐(D‐ribityl)lumazine; FMN, Flavin mononucleotide; FAD, Flavin adenine dinucleotide (Haase et al., 2013)
